EC 2.5.1.47: cysteine synthase (BRENDA) (part 13 of 14)
Reaction: O-acetyl-L-serine + hydrogen sulfide = L-cysteine + acetate

Cloning:
- construction of transgenic Nicotiana tabacum carrying either spinach cytosolic cDNA, designated 3F plants, or chimeric CSAse A cDNA fused with the sequence for chloroplast-targeting transit peptide of pea Rubisco small subunit, designated 4F plants. Generation of F1 transgenic tobacco, highly tolerant to sulfur-containing pollutants, in which Csase activities are enhanced both in cytosol and in the chloroplasts by crossing 3F plants with 4F plants; Spinacia oleracea [Noji 2002]
- cotyledon segments of seedlings of Ipomoea aquatica are transformed with Arabidopsis serine acetyltransferase gene and Oryza sativa cysteine synthase gene under the control of the cauliflower mosaic virus 35S promoter. Strengthening of serine acetyltransferase and cysteine synthase results in increase not only in sulfate uptake, but also in total biomass; Oryza sativa [Meerak 2006]
- DNA and amino acid sequence determination and analysis, sequence comparisons; Monascus purpureus [Liao 2014]
- expressed as a GST-fusion protein; Escherichia coli [Ozaki 2009]
- expressed in Escherichia coli; Arabidopsis thaliana, Spinacia oleracea, Acidithiobacillus ferrooxidans, Haemophilus influenzae [Droux 1998, Rolland 1993, Zheng 2009, Salsi 2010a]
- expressed in Escherichia coli as a His-tagged fusion protein; Glycine max, Arabidopsis thaliana [Kumaran 2009, Bermudez 2010]
- expressed in Escherichia coli as GST-fusion proteins; Glycine max [Zhang 2008b]
- expressed in Escherichia coli BL21(DE3) cells; Escherichia coli, Fusobacterium nucleatum subsp. nucleatum [Claus 2005, Mothersole 2019]
- expressed in Escherichia coli NM522 with plasmid pRSM40; Salmonella enterica subsp. enterica serovar Typhimurium [Tai 2008b]
- expression in Escherichia coli; Aeropyrum pernix, Entamoeba histolytica, Glycine max, Arabidopsis thaliana, Streptomyces lavendulae, Lacticaseibacillus casei, Leishmania donovani, Oryza sativa Japonica Group [Mino 2003a, Krishna 2007, Zhang 2008a, Feldman-Salit 2009, Uda 2013, Bogicevic 2012, Uda 2015, Singh 2016, Shen 2019]
- expression in Escherichia coli BL21(DE3) with pET28a; Haemophilus influenzae [Salsi 2010b]
- expression in Escherichia coli BLR with pET-28a; Entamoeba histolytica [Chinthalapudi 2008]
- expression in Escherichia coli NK3; Azospirillum brasilense [Ramirez 2006]
- expression in with plasmid pRSM40 in Escherichia coli NM522; Salmonella enterica subsp. enterica serovar Typhimurium [Tai 2008a]
- expression of isoenzyme A, B and C in Escherichia coli; Arabidopsis sp. [Burandt 2002]
- expression of the glutathione S-transferase (GST)-fusion enzyme in Escherichia coli BL21 with pGEX 4T-2 vector; Salmonella enterica subsp. enterica serovar Typhimurium [Ozaki 2008]
- gene CS1, recombinant expression of His-tagged enzyme in Escherichia coli strain BL21(DE3); Entamoeba histolytica [Mori 2015]
- gene CS3, recombinant expression of His-tagged enzyme in Escherichia coli strain BL21(DE3); Entamoeba histolytica [Mori 2015]
- gene Cy-OAS-TL, DNA and amino acid sequence determination and analysis, sequence comparisons, recombinant expression of His-tagged enzyme in Escherichia coli strain BL21 (DE3) pLYsS; Leucaena leucocephala [Yafuso 2014]
- gene cysK, recombinant expression of His-tagged enzyme in Escherichia coli strain BL21(DE3); Brucella abortus [Jain 2013]
- gene cysK, recombinant expression of N-terminal His-tagged enzyme; Salmonella enterica subsp. enterica serovar Typhimurium, Haemophilus influenzae [Benoni 2016]
- gene cysK1, sequence comparisons, recombinant expression of N-terminally His6-tagged isozyme CysK1 in Escherichia coli strain BL21 (DE3); Microcystis aeruginosa [Lu 2014]
- gene cysK2, sequence comparisons, recombinant expression of N-terminally His6-tagged isozyme CysK2 in Escherichia coli strain BL21 (DE3); Microcystis aeruginosa [Lu 2014]
- gene cysl-2, quantitative real-time PCR enzyme expression analysis; Caenorhabditis elegans [Qabazard 2013]
- gene cysM, recombinant expression of N-terminal His-tagged enzyme; Salmonella enterica subsp. enterica serovar Typhimurium [Benoni 2016]
- gene OASA1; Arabidopsis thaliana [Birke 2013]
- gene OASB1; Arabidopsis thaliana [Birke 2013]
- gene OASC, ssemi-quantitative RT-PCR isozyme expression analysis; Arabidopsis thaliana [Wawrzynska 2013]
- gene OASC1; Arabidopsis thaliana [Birke 2013]
- H2S is a major environmental pollutant, highly toxic to living organisms at high concentrations. Even at low concentrations, it causes an unpleasant odor from wetlands, especially from wastewater. Plants can utilize hydrogen sulfide as a sulfur source to synthesize cysteine. It is thus feasible to use aquatic plants, which possess high potential for sulfur assimilation, to remove hydrogen sulfide from the wetland. Transgenic rice plants over-expressing cysteine synthase exhibit 3fold elevated cysteine synthase activity, and incorporate more H2S into cysteine and glutathione than their wild type counterparts upon exposure to a high level of H2S. Overexpression of cysteine synthase in aquatic plants is a viable approach to remove H2S from polluted environments; Oryza sativa [Yamaguchi 2006]
- HiOASS is overexpressed in Escherichia coli; Haemophilus influenzae [Salsi 2010b]
- overexpressed in Escherichia coli using pUC19 with a lacUV5 promoter; Escherichia coli [Zhao 2006]
- overexpression of the Atcys-3A gene of the cytosolic isoform in Saccharomyces cerevisiae can support the growth of the yeast cells at high concentrations of sodium chloride, suggesting that the plant protein is able to confer salt tolerance in yeast; Arabidopsis thaliana [Romero 2001]
- PCR-amplification, expression of His-tagged wild type and mutant enzyme in Escherichia coli BL21(DE3) with expression vector pLM1; Acidithiobacillus ferrooxidans ATCC 23270 [Zheng 2009]
- recombinant expression of chloroplast isozyme OASTL in Arabidopsis thaliana transgenic plants. The cytosolic AtSAT5 isoform from Arabidopsis thaliana is N-terminaly fused with a His-tag, expressed in Escherichia coli and immobilized on a His-trap column for use as affinity anchor to purify enzyme OASTL; Chlorella sorokiniana [Salbitani 2014]
- recombinant expression of His-tagged enzyme in Escherichia coli strain BL21 (DE3) pLysS; Escherichia coli [Nakamura 2015]
- recombinant expression of the enzyme under stress conditions in Trypanosoma rangeli, a trypanosome that does not perform cysteine biosynthesis de novo, results in rescue of the cysteine synthase activity and increased rates of survival of epimastigotes expressing the enzyme compared to those of wild-type parasites; Leishmania braziliensis [Romero 2015]
- to decrease the activity of OASTL, potato plants are transformed with the vector pBinAR harboring a cDNA encoding a sequence from either the StOASTL A or the StOASTL B gene in reverse orientation with respect to the cauliflower mosaic virus 35S promoter. THe transgenic approach is used to downregulate specifically the plastidial and cytosolic isoforms in Solanum tuberosum. This approach results in decreased RNA, protein, and enzymatic activity levels. H2S-releasing capacity is also reduced in these lines. The thiol levels in the transgenic lines are, regardless of the selected OASTL isoform, significantly elevated. Levels of metabolites such as serine, O-acetyl-L-Ser, methionine, threonine, isoleucine, and lysine also increase in the investigated transgenic lines; Solanum tuberosum [Riemenschneider 2005]

Purification:
- cell harvesting are resuspended in 50 mM Tris buffer, pH 8.0, containing 10 mM EDTA, 15 mM beta-mercaptoethanol, 0.05 mM N-p-tosyl-L-lysine chloromethylketone, leupeptin, aprotinin, pepstatin, lysozyme and pyridoxal 5'-phosphate, centrifuged, supernatant loaded on a DE52 anion exchange column, washed with 50 mM Tris buffer, pH 8.0, with 10 mM EDTA, and 15 mM beta-mercaptoethanol, elution with NaCl gradient in buffer, active fractions are pooled, concentrated and applied to a GSTrap 4B column, washed with PBS buffer, pH 7.4, containing 140 mM NaCl, 2.7 mM KCl, 10 mM Na2HPO4, and 1.8 mM KH2PO4, elution with 50 mM Tris, pH 8.0, with 20 mM reduced glutathione and thrombin, dialyzed with 15 mM potassium phosphate, pH 7.2, applied on a DE 52 column, separation of enzyme from GST-tag and thrombin with a gradient of 15-300 mM potassium phosphate buffer, pH 7.2; Salmonella enterica subsp. enterica serovar Typhimurium [Ozaki 2008]
- cells are harvested by centrifugation, washed with sterile water, again harvested by centrifugation, suspended in 20 mM potassium phosphate buffer, pH 7.4, containing 0.5 M NaCl, lysed with lysozyme at room temperature, one-step affinity chromatography with nickel metal-affinity resin columns, dialyzed against 20 mM potassium phosphate buffer, pH 7.5, 5% glycerol, and 5 mM 2-mercaptoethanol; Acidithiobacillus ferrooxidans ATCC 23270 [Zheng 2009]
- ethanol precipitation, ammonium sulfate precipitation, preparative electrophoresis, phenyl sepharose; Geobacillus stearothermophilus [Omura 2003]
- His-tagged recombinant protein; Oryza sativa Japonica Group [Shen 2019]
- isoenzyme A and B; Spinacia oleracea [Warrilow 2000]
- Ni-NTA affinity and Superdex 200 pg gel filtration chromatography; Haemophilus influenzae [Salsi 2010b]
- nickel-NTA column; Salmonella enterica subsp. enterica serovar Typhimurium [Guan 2009]
- purified using nickel-affinity and gel filtration. Thrombin digestion is used to remove the His tag from each protein; Glycine max [Kumaran 2009]
- Q-Sepharose and phenyl Sepharose column, active fractions are pooled and concentrated; Salmonella enterica subsp. enterica serovar Typhimurium [Tai 2008b]
- recombinant; Entamoeba histolytica [Krishna 2007]
- recombinant chloroplast isozyme OASTL 29fold from Chlorella sorokiniana S-sufficient and S-starved cells by affinity binding to Arabidopsis thaliana serine acetyltransferase SAT5 fused to a metal resin via its His-tag protein, elution by by O-acetylserine, to homogeneity. Successful application of SAT/OASTL interaction for purification; Chlorella sorokiniana [Salbitani 2014]
- recombinant enzyme; Arabidopsis sp. [Burandt 2002]
- recombinant His-tagged enzyme from Escherichia coli strain BL21 (DE3) pLYsS by nickel affinity chhromatography; Leucaena leucocephala [Yafuso 2014]
- recombinant His-tagged enzyme from Escherichia coli strain BL21 (DE3) pLysS by nickel affinity chromatography and gel filtration; Escherichia coli [Nakamura 2015]
- recombinant His-tagged enzyme from Escherichia coli strain BL21(DE3) by nickel affinity chromatography; Entamoeba histolytica [Mori 2015]
- recombinant His-tagged enzyme from Escherichia coli strain BL21(DE3) by nickel affinity chromatography to homogeneity and over 95% purity; Brucella abortus [Jain 2013]
- recombinant N-terminal His-tagged enzyme, cleavage and removal of the tag; Salmonella enterica subsp. enterica serovar Typhimurium, Haemophilus influenzae [Benoni 2016]
- recombinant N-terminally His6-tagged isozyme CysK1 from Escherichia coli strain BL21 (DE3) by nickel affinity chromatography and ultrafiltration; Microcystis aeruginosa [Lu 2014]
- recombinant N-terminally His6-tagged isozyme CysK2 from Escherichia coli strain BL21 (DE3) by nickel affinity chromatography and ultrafiltration; Microcystis aeruginosa [Lu 2014]
- recombinant protein; Leishmania donovani [Singh 2016]
- recombinant protein of isoforms A,B,C; Arabidopsis thaliana [Wirtz 2004]
- Source 30Q column chromatography and Superdex 75 gel filtration; Escherichia coli [Claus 2005]
- the apoenzyme of OASS-B is prepared using hydroxylamine as the resolving reagent. Apoenzyme is reconstituted to holoenzyme by addition of pyridoxal 5'-phosphate; Salmonella enterica subsp. enterica serovar Typhimurium [Guan 2009]
- the soluble protein is purified by one-step affinity chromatography to apparent homogeneity; Acidithiobacillus ferrooxidans [Zheng 2009]
- using a GSTrap 4 B column and anion-exchange chromatography; Escherichia coli [Ozaki 2009]
- using gel filtration; Glycine max [Zhang 2008b]
- using Glutathione Sepharose 4B column; Glycine max [Zhang 2008b]
- using Ni-NTA chromatography; Salmonella enterica subsp. enterica serovar Typhimurium, Arabidopsis thaliana [Guan 2009, Bermudez 2010]
- using Ni-NTA chromatography and gel filtration; Haemophilus influenzae [Salsi 2010b]

Application:
- analysis (development of a primary cell-based phenotypic screening in both the presence and absence of L-cysteine and selection hits that show differential amebicidal effects between the two conditions); Entamoeba histolytica [Mori 2018]
- biotechnology (transgenic plants expressing serine acetyltransferase and cysteine synthase can mitigate detrimental effects of cadmium toxicity, perhaps by efficiently producing and accumulating sulfuric compounds); Oryza sativa [Moontongchoon 2008]
- drug development (O-acetyl-L-serine sulfhydrylase is a promising target for inhibiting the growth of Entamoeba histolytica); Entamoeba histolytica [Yadava 2015]
- drug development (cysteine biosynthetic pathway is absent in humans but essential in microbial pathogens, suggesting that it provides potential targets for the development of novel antibacterial compounds); Mycobacterium tuberculosis [Poyraz 2013]
- drug development (cysteine synthase is a potential drug target for trichomoniasis); Trichomonas vaginalis [Singh 2013]
- drug development (since mammals lack OASS, the enzyme is a potential target for antimicrobial agents); Salmonella enterica subsp. enterica serovar Typhimurium, Haemophilus influenzae [Benoni 2016]
- drug development (the enzyme is a rational drug target against amebiasis); Entamoeba histolytica [Mori 2015]
- environmental protection H2S is a major environmental pollutant, highly toxic to living organisms at high concentrations. Even at low concentrations, it causes an unpleasant odor from wetlands, especially from wastewater. Plants can utilize hydrogen sulfide as a sulfur source to synthesize cysteine. It is thus feasible to use aquatic plants, which possess high potential for sulfur assimilation, to remove hydrogen sulfide from the wetland. Transgenic rice plants over-expressing cysteine synthase exhibit 3fold elevated cysteine synthase activity, and incorporate more H2S into cysteine and glutathione than their wild type counterparts upon exposure to a high level of H2S. Overexpression of cysteine synthase in aquatic plants is a viable approach to remove H2S from polluted environments; Oryza sativa [Yamaguchi 2006]
- medicine (humans lack cysteine synthase. Therefore, this parasite enzyme could be an exploitable drug target); Trichomonas vaginalis [Westrop 2006]
- medicine (purified recombinant CysK is usefula as vaccine against Brucella in BALB/c mice, maximum protection by usage of rCysK-Al with aluminium hydroxide gel formulation followed by Freund's adjuvant formulation); Brucella abortus [Jain 2013]
- medicine (target for novel peptidomimetic antibiotics based on the C-terminal pentapeptide of serine acetyltransferase); Haemophilus influenzae [Salsi 2010b]
- pharmacology (involved in beta-lactam synthesis); Penicillium chrysogenum [Ostergaard 1998]
- synthesis (enzme OASS produces novel beta-substituted L-amino acids when offered unnatural nucleophiles instead of sulfid, which is useful in producing pharmaceuticals, such as mucolytic agent L-carbocisteine and building blocks for the synthesis of pharmaceuticals and agrochemicals); Escherichia coli [Nakamura 2015]
- synthesis (overexpression of enzyme in cytosol, chloroplast, or both of Nicotiana tabacum, transgenic plants show significantly more tolerance than wild-type against Cd2+, Se2+, and Ni2+. Application of transgenic plants to phyto-remediation of Cd2+ from contaminated soils); Spinacia oleracea [Kawashima 2004]
- synthesis (synthesis of L-Cys, therefore immobilization); Chlamydomonas reinhardtii [Leon 1992]
- synthesis CysK overexpressing cells grow fast during log phase, and produce 26.5% more L-isoleucine in flask fermentation and 23.5% more L-isoleucine in fed-batch fermentation. The key genes aspC, lysC, hom, thrB, ilvA, and ilvBN involved in L-isoleucine biosynthesis are all upregulated in CysK overexpressing Corynebacterium glutamicum IWJ001. Overexpressing cells are longer and thicker than control cells, and their membrane permeability increases by 15.8% and biofilm formation ability decreases by 71.3% Corynebacterium glutamicum; Corynebacterium glutamicum [Ma 2019]

Names used:
- (OAS-TL)-like protein; Arabidopsis thaliana [Birke 2013]
- At-OASS; Arabidopsis thaliana [Francois 2006]
- ATCC 23270 protein; Acidithiobacillus ferrooxidans ATCC 23270 [Zheng 2009]
- beta-cyano-alanine synthase; Lathyrus sativus [Chakraborty 2018]
- beta-cyano-L-alanine synthase; Geobacillus stearothermophilus [Omura 2003]
- CS-A; Solanum tuberosum [Riemenschneider 2005]
- CS-B; Solanum tuberosum [Riemenschneider 2005]
- CS1; Entamoeba histolytica, Oryza sativa Japonica Group [Mori 2015, Mori 2018, Shen 2019]
- CS26; Arabidopsis thaliana [Bermudez 2010, Bermudez 2012, Gotor 2013]
- CS3; Entamoeba histolytica [Mori 2015, Mori 2018]
- CSase; Lathyrus sativus [Chakraborty 2018]
- CSase A; Salmonella enterica subsp. enterica serovar Typhimurium, Solanum tuberosum [Chattopadhyay 2007, Riemenschneider 2005]
- CSase B; Salmonella enterica subsp. enterica serovar Typhimurium, Solanum tuberosum [Chattopadhyay 2007, Riemenschneider 2005]
- CSaseLP; Spinacia oleracea [Noda 2016]
- CSC; Escherichia coli [Wang 2012]
- Cys synthase complex (serine acetyltransferase (EC 2.3.1.30) and O-acetylserine thiol lyase reversibly form the heterooligomeric Cys synthase complex); Nicotiana tabacum [Wirtz 2007]
- cysK; Geobacillus stearothermophilus, Bacillus subtilis, Lacticaseibacillus casei, Staphylococcus aureus, Salmonella enterica subsp. enterica serovar Typhimurium, Glycine max, Haemophilus influenzae, Arabidopsis thaliana, Mycobacterium tuberculosis, Escherichia coli, Caenorhabditis elegans, Entamoeba histolytica, Brucella abortus, Corynebacterium glutamicum [Saavedra 2004, Hullo 2007, Bogicevic 2012, Campanini 2015, Benoni 2016, Pieroni 2016, Jain 2013, Ma 2019, Benoni 2017a, Magalhaes 2018]
- CysK1; Mycobacterium tuberculosis [Schnell 2007, Jean Kumar 2013, Poyraz 2013]
- CysK2; Caenorhabditis elegans, Mycobacterium tuberculosis [Qabazard 2013, Brunner 2017]
- CYSL; Caenorhabditis elegans [Qabazard 2013]
- CysL-1; Caenorhabditis elegans [Burton 2020]
- cysl-2; Caenorhabditis elegans [Qabazard 2013, Burton 2020]

References:
[Droux 1998] Droux, M.; Ruffet, M.L.; Douce, R.; Job, D. Interactions between serine acetyltransferase and O-acetylserine (thiol) lyase in higher plants. Structural and kinetic properties of the free and bound enzymes (1998), Eur. J. Biochem., 255, 235-245.
[Noji 2002] Noji, M.; Saito, K. Molecular and biochemical analysis of serine acetyltransferase and cysteine synthase towards sulfur metabolic engineering in plants (2002), Amino Acids, 22, 231-243.
[Ostergaard 1998] Ostergaard, S.; Theilgaard, H.B.A.; Nielsen, J. Identification and purification of O-acetyl-L-serine sulphhydrylase in Penicillium chrysogenum (1998), Appl. Microbiol. Biotechnol., 50, 663-668.
[Leon 1992] Leon, J.; Vega, J.M. Effect of immobilization on the kinetic ans stability properties of o-acetyl-L-serine sulfhydrylase from Chlamydomonas reinhardtii (1992), Biocatalysis, 7, 29-35.
[Rolland 1993] Rolland, N.; Droux, M.; Lebrun, M.; Douce, R. O-acetylserine(thiol)lyase from spinach (Spinacia oleracea L.) leaf: cDNA cloning, characterization, and overexpression in Escherichia coli of the chloroplast isoform (1993), Arch. Biochem. Biophys., 300, 213-222.
[Warrilow 2000] Warrilow, A.G.S.; Hawkesford, M.J. Cysteine synthase (O-acetylserine (thiol) lyase) substrate specificities classify the mitochondrial isoform as a cyanoalanine synthase (2000), J. Exp. Bot., 51, 985-993.
[Romero 2001] Romero, L.C.; Dominguez-Solis, J.R.; Gutierrez-Alcala, G.; Gotor, C. Salt regulation of O-acetylserine(thiol)lyase in Arabidopsis thaliana and increased tolerance in yeast (2001), Plant Physiol. Biochem., 39, 643-647.
[Mino 2003a] Mino, K.; Ishikawa, K. Characterization of a novel thermostable O-acetylserine sulfhydrylase from Aeropyrum pernix K1 (2003), J. Bacteriol., 185, 2277-2284.
[Burandt 2002] Burandt, P.; Schmidt, A.; Papenbrock, J. Three O-acetyl-L-serine(thiol)lyase isoenzymes from Arabidopsis catalyse cysteine synthesis and cysteine desulfuration at different pH values (2002), J. Plant Physiol., 159, 111-119.
[Omura 2003] Omura, H.; Kuroda, M.; Kobayashi, M.; Shimizu, S.; Yoshida, T.; Nagasawa, T. Purification, characterization and gene cloning of thermostable O-acetyl-L-serine sulfhydrylase forming b-cyano-L-alanine (2003), J. Biosci. Bioeng., 95, 470-475.
[Claus 2005] Claus, M.T.; Zocher, G.E.; Maier, T.H.; Schulz, G.E. Structure of the O-acetylserine sulfhydrylase isoenzyme CysM from Escherichia coli (2005), Biochemistry, 44, 8620-8626.
[Saavedra 2004] Saavedra, C.P.; Encinas, M.V.; Araya, M.A.; Perez, J.M.; Tantalean, J.C.; Fuentes, D.E.; Calderon, I.L.; Pichuantes, S.E.; Vasquez, C.C. Biochemical characterization of a thermostable cysteine synthase from Geobacillus stearothermophilus V (2004), Biochimie, 86, 481-485.
[Kawashima 2004] Kawashima, C.G.; Noji, M.; Nakamura, M.; Ogra, Y.; Suzuki, K.T.; Saito, K. Heavy metal tolerance of transgenic tobacco plants over-expressing cysteine synthase (2004), Biotechnol. Lett., 26, 153-157.
[Wirtz 2004] Wirtz, M.; Droux, M.; Hell, R. O-acetylserine (thiol) lyase: an enigmatic enzyme of plant cysteine biosynthesis revisited in Arabidopsis thaliana (2004), J. Exp. Bot., 55, 1785-1798.
[Krishna 2007] Krishna, C.; Jain, R.; Kashav, T.; Wadhwa, D.; Alam, N.; Gourinath, S. Crystallization and preliminary crystallographic analysis of cysteine synthase from Entamoeba histolytica (2007), Acta Crystallogr. Sect. F, F63, 512-515.
[Chattopadhyay 2007] Chattopadhyay, A.; Meier, M.; Ivaninskii, S.; Burkhard, P.; Speroni, F.; Campanini, B.; Bettati, S.; Mozzarelli, A.; Rabeh, W.M.; Li, L.; Cook, P.F. Structure, mechanism, and conformational dynamics of O-acetylserine sulfhydrylase from Salmonella typhimurium: comparison of A and B isozymes (2007), Biochemistry, 46, 8315-8330.
[Ramirez 2006] Ramirez, A.; Castaneda, M.; Xiqui, M.L.; Sosa, A.; Baca, B.E. Identification, cloning and characterization of cysK, the gene encoding O-acetylserine (thiol)-lyase from Azospirillum brasilense, which is involved in tellurite resistance (2006), FEMS Microbiol. Lett., 261, 272-279.
[Hullo 2007] Hullo, M.F.; Auger, S.; Soutourina, O.; Barzu, O.; Yvon, M.; Danchin, A.; Martin-Verstraete, I. Conversion of methionine to cysteine in Bacillus subtilis and its regulation (2007), J. Bacteriol., 189, 187-197.
[Westrop 2006] Westrop, G.D.; Goodall, G.; Mottram, J.C.; Coombs, G.H. Cysteine biosynthesis in Trichomonas vaginalis involves cysteine synthase utilizing O-phosphoserine (2006), J. Biol. Chem., 281, 25062-25075.
[Schnell 2007] Schnell, R.; Oehlmann, W.; Singh, M.; Schneider, G. Structural insights into catalysis and inhibition of O-acetylserine sulfhydrylase from Mycobacterium tuberculosis: Crystal structures of the enzyme - alpha -aminoacrylate intermediate and an enzyme-inhibitor complex (2007), J. Biol. Chem., 282, 23473-23481.
[Zhang 2008a] Zhang, C.; Meng, Q.; Gai, J.; Yu, D. Cloning and functional characterization of an O-acetylserine(thiol)lyase-encoding gene in wild soybean (Glycine soja) (2008), Mol. Biol. Rep., 35, 527-534.
[Yamaguchi 2006] Yamaguchi, Y.; Nakamura, T.; Tatsumi, Y.; Nakamura, K.; Sano, H. Efficient assimilation of sulfide by transgenic rice plants over-expressing a rice cysteine synthase (2006), Plant Biotechnol., 23, 117-122.
[Meerak 2006] Meerak, J.; Akaracharanya, A.; Leepipatpiboon, N.; Chadchawan, S.; Kaothien-Nakayama, P.; Shinmyo, A.; Sano, H. Simultaneous expression of serine acetyltransferase and cysteine synthase results in enhanced sulfate uptake and increased biomass in Ipomaea aquatica (2006), Plant Biotechnol., 23, 185-189.
[Francois 2006] Francois, J.A.; Kumaran, S.; Jez, J.M. Structural basis for interaction of O-acetylserine sulfhydrylase and serine acetyltransferase in the Arabidopsis cysteine synthase complex (2006), Plant Cell, 18, 3647-3655.
[Wirtz 2007] Wirtz, M.; Hell, R. Dominant-negative modification reveals the regulatory function of the multimeric cysteine synthase protein complex in transgenic tobacco (2007), Plant Cell, 19, 625-639.
[Riemenschneider 2005] Riemenschneider, A.; Riedel, K.; Hoefgen, R.; Papenbrock, J.; Hesse, H. Impact of reduced O-acetylserine(thiol)lyase isoform contents on potato plant metabolism (2005), Plant Physiol., 137, 892-900.
[Zhao 2006] Zhao, C.; Kumada, Y.; Imanaka, H.; Imamura, K.; Nakanishi, K. Cloning, overexpression, purification, and characterization of O-acetylserine sulfhydrylase-B from Escherichia coli (2006), Protein Expr. Purif., 47, 607-613.
[Tai 2008a] Tai, C.H.; Rabeh, W.M.; Guan, R.; Schnackerz, K.D.; Cook, P.F. Role of histidine-152 in cofactor orientation in the PLP-dependent O-acetylserine sulfhydrylase reaction (2008), Arch. Biochem. Biophys., 472, 115-125.
[Tai 2008b] Tai, C.H.; Rabeh, W.M.; Guan, R.; Schnackerz, K.D.; Cook, P.F. Effect of mutation of lysine-120, located at the entry to the active site of O-acetylserine sulfhydrylase-A from Salmonella typhimurium (2008), Biochim. Biophys. Acta, 1784, 629-637.
[Feldman-Salit 2009] Feldman-Salit, A.; Wirtz, M.; Hell, R.; Wade, R.C. A mechanistic model of the cysteine synthase complex (2009), J. Mol. Biol., 386, 37-59.
[Moontongchoon 2008] Moontongchoon, P.; Chadchawan, S.; Leepipatpiboon, N.; Akaracharanya, A.; Shinmyo, A.; Sano, H. Cadmium-tolerance of transgenic Ipomoea aquatica expressing serine acetyltransferase and cysteine synthase (2008), Plant Biotechnol., 25, 201-203.
[Chinthalapudi 2008] Chinthalapudi, K.; Kumar, M.; Kumar, S.; Jain, S.; Alam, N.; Gourinath, S. Crystal structure of native O-acetyl-serine sulfhydrylase from Entamoeba histolytica and its complex with cysteine: structural evidence for cysteine binding and lack of interactions with serine acetyl transferase (2008), Proteins, 72, 1222-1232.
[Guan 2009] Guan, R.; Nimmo, S.A.; Schnackerz, K.D.; Cook, P.F. (31)P NMR studies of O-acetylserine sulfhydrylase-B from Salmonella typhimurium (2009), Arch. Biochem. Biophys., 487, 85-90.
[Zheng 2009] Zheng, C.; Nie, L.; Qian, L.; Wang, Z.; Liu, G.; Liu, J. K30, H150, and H168 Are Essential Residues for Coordinating Pyridoxal 5-Phosphate of O-Acetylserine Sulfhydrylase from Acidithiobacillus ferrooxidans (2009), Curr. Microbiol., 60, 461-465.
[Ozaki 2009] Ozaki, S.; Nakahara, A.; Sakaguchi, C. Mutagenesis of Gln-142 and Phe-143 of O-acetylserine sulfhydrylase (2009), J. Biochem. Mol. Biol. Biophys., 4, 117-124.
[Kumaran 2009] Kumaran, S.; Yi, H.; Krishnan, H.B.; Jez, J.M. Assembly of the cysteine synthase complex and the regulatory role of protein-protein interactions (2009), J. Biol. Chem., 284, 10268-10275.
[Salsi 2010a] Salsi, E.; Campanini, B.; Bettati, S.; Raboni, S.; Roderick, S.L.; Cook, P.F.; Mozzarelli, A. A two-step process controls the formation of the bienzyme cysteine synthase complex (2010), J. Biol. Chem., 285, 12813-12822.
[Salsi 2010b] Salsi, E.; Bayden, A.S.; Spyrakis, F.; Amadasi, A.; Campanini, B.; Bettati, S.; Dodatko, T.; Cozzini, P.; Kellogg, G.E.; Cook, P.F.; Roderick, S.L.; Mozzarelli, A. Design of O-acetylserine sulfhydrylase inhibitors by mimicking nature (2010), J. Med. Chem., 53, 345-356.
[Bermudez 2010] Bermudez, M.A.; Paez-Ochoa, M.A.; Gotor, C.; Romero, L.C. Arabidopsis S-sulfocysteine synthase activity is essential for chloroplast function and long-day light-dependent redox control (2010), Plant Cell, 22, 403-416.
[Zhang 2008b] Zhang, C.; Meng, Q.; Zhang, M.; Huang, F.; Gai, J.; Yu, D. Characterization of O-acetylserine(thiol)lyase-encoding genes reveals their distinct but cooperative expression in cysteine synthesis of soybean [Glycine max (L.) Merr.] (2008), Plant Mol. Biol. Rep., 26, 277-291.
[Ozaki 2008] Ozaki, S.; Yoshiya, M. Mutagenesis of arginine-186 located on a helix interacting with pyridoxal 5'-phosphate in O-acetylserine sulfhydrylase (2008), Asian J. Biochem., 3, 351-358.
[Uda 2013] Uda, N.; Matoba, Y.; Kumagai, T.; Oda, K.; Noda, M.; Sugiyama, M . Establishment of an in vitro D-cycloserine-synthesizing system by using O-ureido-L-serine synthase and D-cycloserine synthetase found in the biosynthetic pathway (2013), Antimicrob. Agents Chemother., 57, 2603-2612.
[Bogicevic 2012] Bogicevic, B.; Berthoud, H.; Portmann, R.; Meile, L.; Irmler, S. CysK from Lactobacillus casei encodes a protein with O-acetylserine sulfhydrylase and cysteine desulfurization activity (2012), Appl. Microbiol. Biotechnol., 94, 1209-1220.
[Jean Kumar 2013] Jean Kumar, V.U.; Poyraz, O.; Saxena, S.; Schnell, R.; Yogeeswari, P.; Schneider, G.; Sriram, D. Discovery of novel inhibitors targeting the Mycobacterium tuberculosis O-acetylserine sulfhydrylase (CysK1) using virtual high-throughput screening (2013), Bioorg. Med. Chem. Lett., 23, 1182-1186.
[Wang 2012] Wang, T.; Leyh, T.S. Three-stage assembly of the cysteine synthase complex from Escherichia coli (2012), J. Biol. Chem., 287, 4360-4367.
[Bermudez 2012] Bermudez, M.A.; Galmes, J.; Moreno, I.; Mullineaux, P.M.; Gotor, C.; Romero, L.C. Photosynthetic adaptation to length of day is dependent on S-sulfocysteine synthase activity in the thylakoid lumen (2012), Plant Physiol., 160, 274-288.
[Gotor 2013] Gotor, C.; Romero, L.C. S-sulfocysteine synthase function in sensing chloroplast redox status (2013), Plant Signal. Behav., 8, e23313.
[Liao 2014] Liao, N.; Yao, J.; Li, H. Identification and bioinformatics analysis of cysteine synthase from the filamentous fungus, Monascus purpureus (2014), AIDS Res. Hum. Retroviruses, 522-524, 272-275.
[Romero 2015] Romero, I.; Tellez, J.; Romanha, A.J.; Steindel, M.; Grisard, E.C. Upregulation of cysteine synthase and cystathionine beta-synthase contributes to Leishmania braziliensis survival under oxidative stress (2015), Antimicrob. Agents Chemother., 59, 4770-4781.
[Yafuso 2014] Yafuso, J.T.; Negi, V.S.; Bingham, J.P.; Borthakur, D. An O-acetylserine (thiol) lyase from Leucaena leucocephala is a cysteine synthase but not a mimosine synthase (2014), Appl. Biochem. Biotechnol., 173, 1157-1168.
[Lu 2014] Lu, M.; Xu, B.Y.; Zhou, K.; Cheng, W.; Jiang, Y.L.; Chen, Y.; Zhou, C.Z. Structural and biochemical analyses of Microcystis aeruginosa O-acetylserine sulfhydrylases reveal a negative feedback regulation of cysteine biosynthesis (2014), Biochim. Biophys. Acta, 1844, 308-315.
[Campanini 2015] Campanini, B.; Benoni, R.; Bettati, S.; Beck, C.M.; Hayes, C.S.; Mozzarelli, A. Moonlighting O-acetylserine sulfhydrylase: new functions for an old protein (2015), Biochim. Biophys. Acta, 1854, 1184-1193.
[Singh 2013] Singh, S.; Sablok, G.; Farmer, R.; Singh, A.K.; Gautam, B.; Kumar, S. Molecular dynamic simulation and inhibitor prediction of cysteine synthase structured model as a potential drug target for trichomoniasis (2013), BioMed Res. Int., 2013, 390920.
[Nakamura 2015] Nakamura, T.; Asai, S.; Nakata, K.; Kunimoto, K.; Oguri, M.; Ishikawa, K. Thermostability and reactivity in organic solvent of O-phospho-L-serine sulfhydrylase from hyperthermophilic archaeon Aeropyrum pernix K1 (2015), Biosci. Biotechnol. Biochem., 79, 1280-1286.
[Uda 2015] Uda, N.; Matoba, Y.; Oda, K.; Kumagai, T.; Sugiyama, M. The structural and mutational analyses of O-ureido-L-serine synthase necessary for D-cycloserine biosynthesis (2015), FEBS J., 282, 3929-3944.
[Benoni 2016] Benoni, R.; Pertinhez, T.A.; Spyrakis, F.; Davalli, S.; Pellegrino, S.; Paredi, G.; Pezzotti, A.; Bettati, S.; Campanini, B.; Mozzarelli, A. Structural insight into the interaction of O-acetylserine sulfhydrylase with competitive, peptidic inhibitors by saturation transfer difference-NMR (2016), FEBS Lett., 590, 943-953.
[Mori 2015] Mori, M.; Jeelani, G.; Masuda, Y.; Sakai, K.; Tsukui, K.; Waluyo, D.; Tarwadi, D.; Watanabe, Y.; Nonaka, K.; Matsumoto, A.; Omura, S.; Nozaki, T.; Shiomi, K. Identification of natural inhibitors of Entamoeba histolytica cysteine synthase from microbial secondary metabolites (2015), Front. Microbiol., 6, 962.
[Poyraz 2013] Poyraz, O.; Jeankumar, V.U.; Saxena, S.; Schnell, R.; Haraldsson, M.; Yogeeswari, P.; Sriram, D.; Schneider, G. Structure-guided design of novel thiazolidine inhibitors of O-acetyl serine sulfhydrylase from Mycobacterium tuberculosis (2013), J. Med. Chem., 56, 6457-6466.
[Pieroni 2016] Pieroni, M.; Annunziato, G.; Beato, C.; Wouters, R.; Benoni, R.; Campanini, B.; Pertinhez, T.A.; Bettati, S.; Mozzarelli, A.; Costantino, G. Rational design, synthesis, and preliminary structure-activity relationships of alpha-substituted-2-phenylcyclopropane carboxylic acids as inhibitors of Salmonella typhimurium O-acetylserine sulfhydrylase (2016), J. Med. Chem., 59, 2567-2578.
[Yadava 2015] Yadava, U.; Shukla, B.K.; Roychoudhury, M.; Kumar, D. Pyrazolo[3,4-d]pyrimidines as novel inhibitors of O-acetyl-L-serine sulfhydrylase of Entamoeba histolytica: an in silico study (2015), J. Mol. Model., 21, 96.
[Salbitani 2014] Salbitani, G.; Wirtz, M.; Hell, R.; Carfagna, S. Affinity purification of O-acetylserine(thiol)lyase from Chlorella sorokiniana by recombinant proteins from Arabidopsis thaliana (2014), Metabolites, 4, 629-639.
[Birke 2013] Birke, H.; Heeg, C.; Wirtz, M.; Hell, R. Successful fertilization requires the presence of at least one major O-acetylserine(thiol)lyase for cysteine synthesis in pollen of Arabidopsis (2013), Plant Physiol., 163, 959-972.
[Wawrzynska 2013] Wawrzynska, A.; Kurzyk, A.; Mierzwinska, M.; Plochocka, D.; Wieczorek, G.; Sirko, A. Direct targeting of Arabidopsis cysteine synthase complexes with synthetic polypeptides to selectively deregulate cysteine synthesis (2013), Plant Sci., 207, 148-157.
[Qabazard 2013] Qabazard, B.; Ahmed, S.; Li, L.; Arlt, V.M.; Moore, P.K.; Stuerzenbaum, S.R. C. elegans aging is modulated by hydrogen sulfide and the sulfhydrylase/cysteine synthase cysl-2 (2013), PLoS ONE, 8, e80135.
[Jain 2013] Jain, S.; Afley, P.; Kumar, S. Immunological responses to recombinant cysteine synthase A of Brucella abortus in BALB/c mice (2013), World J. Microbiol. Biotechnol., 29, 907-913.
[Brunner 2017] Brunner, K.; Steiner, E.M.; Reshma, R.S.; Sriram, D.; Schnell, R.; Schneider, G. Profiling of in vitro activities of urea-based inhibitors against cysteine synthases from Mycobacterium tuberculosis (2017), Bioorg. Med. Chem. Lett., 27, 4582-4587 .
[Chakraborty 2018] Chakraborty, S.; Mitra, J.; Samanta, M.K.; Sikdar, N.; Bhattacharyya, J.; Manna, A.; Pradhan, S.; Chakraborty, A.; Pati, B.R. Tissue specific expression and in-silico characterization of a putative cysteine synthase gene from Lathyrus sativus L. (2018), Gene Expr. Patterns, 27, 128-134 .
[Mothersole 2019] Mothersole, R.; Wolthers, K. Structural and kinetic insight into the biosynthesis of H2S and L-lanthionine from L-cysteine by a pyridoxal L-phosphate-dependent enzyme from Fusobacterium nucleatum (2019), Biochemistry, 58, 3592-3603 .
[Noda 2016] Noda, M.; Nakamura, M.; Takamiya, R.; Tamura, T.; Ito, T.; Kodama, H. A spinach O-acetylserine(thiol)lyase homologue, SoCSaseLP, suppresses cysteine biosynthesis catalysed by other enzyme isoforms (2016), Biochim. Open, 2, 24-32 .
[Singh 2016] Singh, K.; Singh, K.P.; Equbal, A.; Suman, S.S.; Zaidi, A.; Garg, G.; Pandey, K.; Das, P.; Ali, V. Interaction between cysteine synthase and serine O-acetyltransferase proteins and their stage specific expression in Leishmania donovani (2016), Biochimie, 131, 29-44 .
[Ma 2019] Ma, W.; Wang, J.; Li, Y.; Wang, X. Cysteine synthase A overexpression in Corynebacterium glutamicum enhances L-isoleucine production (2019), Biotechnol. Appl. Biochem., 66, 74-81 .
[Benoni 2017a] Benoni, R.; De Bei, O.; Paredi, G.; Hayes, C.S.; Franko, N.; Mozzarelli, A.; Bettati, S.; Campanini, B. Modulation of Escherichia coli serine acetyltransferase catalytic activity in the cysteine synthase complex (2017), FEBS Lett., 591, 1212-1224 .
[Mori 2018] Mori, M.; Tsuge, S.; Fukasawa, W.; Jeelani, G.; Nakada-Tsukui, K.; Nonaka, K.; Matsumoto, A.; Omura, S.; Nozaki, T.; Shiomi, K. Discovery of antiamebic compounds that inhibit cysteine synthase from the enteric parasitic protist Entamoeba histolytica by screening of microbial secondary metabolites (2018), Front. Cell. Infect. Microbiol., 8, 409 .
[Magalhaes 2018] Magalhaes, J.; Franko, N.; Annunziato, G.; Welch, M.; Dolan, S.K.; Bruno, A.; Mozzarelli, A.; Armao, S.; Jirgensons, A.; Pieroni, M.; Costantino, G.; Campanini, B. Discovery of novel fragments inhibiting O-acetylserine sulphhydrylase by combining scaffold hopping and ligand-based drug design (2018), J. Enzyme Inhib. Med. Chem., 33, 1444-1452 .
[Burton 2020] Burton, N.O.; Riccio, C.; Dallaire, A.; Price, J.; Jenkins, B.; Koulman, A.; Miska, E.A. Cysteine synthases CYSL-1 and CYSL-2 mediate C. elegans heritable adaptation to P. vranovensis infection (2020), Nat. Commun., 11, 1741 .
[Shen 2019] Shen, J.; Su, Y.; Zhou, C.; Zhang, F.; Zhou, H.; Liu, X.; Wu, D.; Yin, X.; Xie, Y.; Yuan, X. A putative rice l-cysteine desulfhydrase encodes a true L-cysteine synthase that regulates plant cadmium tolerance (2019), Plant Growth Regul., 89, 217-226 .